Organism: Legionella pneumophila (strain Corby)

Sub-pathway: AMP from ADP
Step 1 of 1: Adenylate kinase, gene adk (LPC_0827), UniProt A5IBQ3, EC 2.7.4.3
  AMP + ATP = 2 ADP [RHEA:12973]
  Location: Cytoplasm
  Function: Catalyzes the reversible transfer of the terminal phosphate group between ATP and AMP. Plays an important role in cellular energy homeostasis and in adenine nucleotide metabolism.
  Evidence for the pathway: by sequence model

Pathway: AMP biosynthesis via salvage pathway (purine metabolism) in Legionella pneumophila (strain Corby).
